MNXR123787: reaction in the MetaNetX namespace

Reaction: (3R,5S)-1-pyrroline-3-hydroxy-5-carboxylate (MNXM1372469) + 2 e(-) (MNXM861) = trans-4-hydroxy-L-proline (MNXM736064)
Not balanced or not checked.
Compounds:
- (3R,5S)-1-pyrroline-3-hydroxy-5-carboxylate (MNXM1372469; chebi:62612), C5H6NO3, charge -1, SMILES O=C([O-])[C@@H]1C[C@@H](O)C=N1
- e(-) (MNXM861; chebi:10545)
- trans-4-hydroxy-L-proline (MNXM736064; chebi:58375), C5H9NO3, charge 0, SMILES O=C([O-])[C@@H]1C[C@@H](O)C[NH2+]1

The same reaction in each source database:
- MetaCyc RXN66-541: (3R,5S)-3-hydroxy-1-pyrroline-5-carboxylate + 2 E- + 3 H+ => trans-4-hydroxy-L-proline
- ModelSEED rxn45989: 3 H+ + 3-Hydroxy-L-1-pyrroline-5-carboxylate + 2 e- = trans-4-Hydroxy-L-proline
